MNXR179934: Bc2

Reaction: sucrose = C00089_biomass
Not balanced or not checked.
Compounds:
- sucrose (MNXM1104180; chebi:17992), C12H22O11, charge 0, SMILES OC[C@H]1O[C@@](CO)(O[C@H]2O[C@H](CO)[C@@H](O)[C@H](O)[C@H]2O)[C@@H](O)[C@@H]1O
- C00089_biomass (MNXM496850; seedM:cpd29887)

The same reaction in each source database:
- ModelSEED rxn31619 (Bc2): Sucrose = C00089_biomass
